TGF-Beta-activated non-Smad pathways in epithelial-mesenchymal transition
Signaling pathway cooperation in TGF-β-induced epithelial-mesenchymal transition. Rik Derynck, et al. Curr Opin Cell Biol. ;31:56-66. PMC4657734, F1

TGF-β-activated non-Smad pathways in epithelial-mesenchymal transition. In addition to the well-established Smad signaling pathway that controls target gene transcription during EMT, TGF-β family proteins also activate non-Smad pathways. These pathways have non-transcriptional roles in EMT, including dissolution of epithelial junctions, cytoskeletal reorganization and motility, and translational control. They also target Smads and thus help define their functions, while also controling the expression and activation of transcription factors, with which Smad complexes cooperate in the control of gene expression.

Possible Homo sapiens genes, matched automatically to the figure's text: CDC42, TRAF4, RAC1, SMAD2, SMAD3, SMURF1, RHOA, SMAD4, ATF2
